Protein: HOXA10 (homeobox A10)
Organism: Homo sapiens
Source: PhosphoSitePlus regulatory sites
Protein type: DNA-binding; Transcription factor
UniProt: P31260

Modified sites with a known effect (6):
- K164 sumoylation: CSFAQNIkEESSYCL | function: protein degradation; molecular association, regulation; acetylation | process: transcription, inhibited; cell adhesion, inhibited | other binding: DNA (disrupted) | note: Inhibits acetylation | PMID 29018572
- K338 acetylation: LTAKSGRkKRCPYTK | domain Homeodomain | function: protein degradation | process: transcription, inhibited; cell adhesion, inhibited | PMID 24037888
- K339 acetylation: TAKSGRKkRCPYTKH | domain Homeodomain | function: protein degradation | process: transcription, inhibited; cell adhesion, inhibited | PMID 24037888
- Y343 phosphorylation: GRKKRCPyTKHQTLE | domain Homeodomain | function: molecular association, regulation; activity, inhibited | process: transcription, induced | protein binding: HOXA10 (induced) | note: phosphorylation decreases Hox-A10 DNA binding affinity and transcriptional repression activity. | PMID 12145285
- Y360 phosphorylation: KEFLFNMyLTRERRL | domain Homeodomain | function: molecular association, regulation; activity, inhibited | process: transcription, induced | protein binding: HOXA10 (induced) | note: phosphorylation decreases Hox-A10 DNA binding affinity and transcriptional repression activity. | PMID 12145285
- T362 phosphorylation: FLFNMYLtRERRLEI | function: protein stabilization | process: transcription, induced; signaling pathway regulation | note: induces ITGB3 signaling pathway | PMID 36216824
